Organism: Homo sapiens

Regulation collected from pathway and interaction resources:
1. LIN28A (Protein lin-28 homolog A) represses transcription of [this gene product] [TransmiR; PMID 20935637, 21045151]
2. AGO2 (Protein argonaute-2) induces transcription of [this gene product] [TransmiR; PMID 19064005]
3. BMI1 (Polycomb complex protein BMI-1) represses transcription of [this gene product] [TransmiR; PMID 22407364]
4. E2F1 (Transcription factor E2F1) induces transcription of [this gene product] [TransmiR; PMID 20404092]
5. E2F3 (Transcription factor E2F3) induces transcription of [this gene product] [TransmiR; PMID 20404092]
6. LIN28B (Protein lin-28 homolog B) represses transcription of [this gene product] [TransmiR; PMID 21482675]
7. MITF (Microphthalmia-associated transcription factor) regulates transcription of [this gene product] [TransmiR; PMID 19056895]
8. MYC (Myc proto-oncogene protein) represses transcription of [this gene product] [TransmiR; PMID 19211792]
9. TRIM32 (E3 ubiquitin-protein ligase TRIM32) induces transcription of [this gene product] [TransmiR; PMID 19269368]
10. TWIST1 (Twist-related protein 1) represses transcription of [this gene product] [TransmiR; PMID 22407364]

Target: hsa-let-7i
Identifier: MIMAT0000415